Relations of Homo sapiens CAP1P2 in Comparative Toxicogenomics Database, through Pathway Commons

CAP1P2 is affected by chloropicrin [PMID 26352163, 28476498]; tunicamycin [PMID 29453283].